Fgf2 (fibroblast growth factor 2)
Mus musculus, PhosphoSitePlus regulatory sites

Protein type: Activator; Motility/polarity/chemotaxis
UniProt: P15655

Modified sites with a known effect (1):
- Y81 phosphorylation: KGVCANRyLAMKEDG | domain FGF | function: intracellular localization | note: essential for FGF2 secretion | PMID 20230531
